Stachydrine degradation in Rhizobium meliloti (strain 1021) (Ensifer meliloti) (Sinorhizobium meliloti)

Class: Amine and polyamine degradation

Member: Probable N-methylproline demethylase, gene stcD (RB1010), UniProt O87278, EC 1.3.1.-
  N-methyl-L-proline + NAD(+) + H2O = L-proline + formaldehyde + NADH + H(+) [RHEA:83899] PMID:9758825
  Cofactors: FMN, FAD, [4Fe-4S] cluster
  Evidence for the pathway: experimental (PMID:9758825)
